(15S)-hydroperoxy-(11Z,13E)-eicosadienoate + 2 glutathione = (15S)-hydroxy-(11Z,13E)-eicosadienoate + glutathione disulfide + H2O
Rhea reaction RHEA:76711

Left side:
- (15S)-hydroperoxy-(11Z,13E)-eicosadienoate [(15S)-hydroperoxy-(11Z,13E)-icosadienoate]: CHEBI:144832; formula C20H35O4, charge -1; SMILES CCCCC[C@@H](/C=C/C=C\CCCCCCCCCC(=O)[O-])OO
- 2 x glutathione [glutathionate(1−)]: CHEBI:57925; formula C10H16N3O6S, charge -1; SMILES [NH3+][C@@H](CCC(=O)N[C@@H](CS)C(=O)NCC(=O)[O-])C(=O)[O-]
Right side:
- (15S)-hydroxy-(11Z,13E)-eicosadienoate [15(S)-HEDE(1−)]: CHEBI:195402; formula C20H35O3, charge -1; SMILES CCCCC[C@H](O)/C=C/C=C\CCCCCCCCCC(=O)[O-]
- glutathione disulfide [glutathione disulfide(2−)]: CHEBI:58297; formula C20H30N6O12S2, charge -2; SMILES [NH3+][C@@H](CCC(=O)N[C@@H](CSSC[C@H](NC(=O)CC[C@H]([NH3+])C(=O)[O-])C(=O)NCC(=O)[O-])C(=O)NCC(=O)[O-])C(=O)[O-]
- H2O [water]: CHEBI:15377; formula H2O, charge 0; SMILES O
Reaction SMILES (left to right): CCCCC[C@@H](/C=C/C=C\CCCCCCCCCC(=O)[O-])OO.[NH3+][C@@H](CCC(=O)N[C@@H](CS)C(=O)NCC(=O)[O-])C(=O)[O-].[NH3+][C@@H](CCC(=O)N[C@@H](CS)C(=O)NCC(=O)[O-])C(=O)[O-]>>CCCCC[C@H](O)/C=C/C=C\CCCCCCCCCC(=O)[O-].[NH3+][C@@H](CCC(=O)N[C@@H](CSSC[C@H](NC(=O)CC[C@H]([NH3+])C(=O)[O-])C(=O)NCC(=O)[O-])C(=O)NCC(=O)[O-])C(=O)[O-].[H]O[H]
Status: approved, chemically balanced.
Gene Ontology function: GO:0047066 phospholipid-hydroperoxide glutathione peroxidase activity
Specific form of: a hydroperoxy polyunsaturated fatty acid + 2 glutathione = a hydroxy polyunsaturated fatty acid + glutathione disulfide + H2O (RHEA:19057)

Enzymes curated in Swiss-Prot (20 proteins, 12 organisms):
- Homo sapiens (Human): GPX1, Glutathione peroxidase 1 (P07203; physiological direction left-to-right; experimental; PMID:36608588); GPX4, Phospholipid hydroperoxide glutathione peroxidase GPX4 (P36969; physiological direction left-to-right; experimental; PMID:36608588)
- Bos taurus (Bovine): GPX1, Glutathione peroxidase 1 (P00435; physiological direction left-to-right; by similarity); GPX4, Phospholipid hydroperoxide glutathione peroxidase (Q9N2J2; physiological direction left-to-right; by similarity)
- Callithrix jacchus (White-tufted-ear marmoset) (Simia Jacchus): GPX1, Glutathione peroxidase 1 (Q0EF99; physiological direction left-to-right; by similarity); GPX4, Phospholipid hydroperoxide glutathione peroxidase (Q32QL6; physiological direction left-to-right; by similarity)
- Hylobates lar (Lar gibbon) (White-handed gibbon): GPX4, Phospholipid hydroperoxide glutathione peroxidase (Q4AEH1; physiological direction left-to-right; by similarity)
- Macaca fuscata fuscata (Japanese macaque): GPX4, Phospholipid hydroperoxide glutathione peroxidase (Q4AEH0; physiological direction left-to-right; by similarity); GPX1, Glutathione peroxidase 1 (Q865R2; physiological direction left-to-right; by similarity)
- Mus musculus (Mouse): Gpx4, Phospholipid hydroperoxide glutathione peroxidase GPX4 (O70325; physiological direction left-to-right; by similarity); Gpx1, Glutathione peroxidase 1 (P11352; physiological direction left-to-right; by similarity)
- Oryctolagus cuniculus (Rabbit): GPX1, Glutathione peroxidase 1 (P11909; physiological direction left-to-right; by similarity)
- Pan troglodytes (Chimpanzee): GPX1, Glutathione peroxidase 1 (Q0EFA0; physiological direction left-to-right; by similarity)
- Pongo pygmaeus (Bornean orangutan): GPX4, Phospholipid hydroperoxide glutathione peroxidase (Q4AEH2; physiological direction left-to-right; by similarity); GPX1, Glutathione peroxidase 1 (Q4AEI3; physiological direction left-to-right; by similarity)
- Rattus norvegicus (Rat): Gpx1, Glutathione peroxidase 1 (P04041; physiological direction left-to-right; by similarity); Gpx4, Phospholipid hydroperoxide glutathione peroxidase (P36970; physiological direction left-to-right; by similarity)
- Sapajus apella (Brown-capped capuchin) (Cebus apella): GPX1, Glutathione peroxidase 1 (Q4AEI1; physiological direction left-to-right; by similarity)
- Sus scrofa (Pig): GPX4, Phospholipid hydroperoxide glutathione peroxidase (P36968; physiological direction left-to-right; by similarity); GPX1, Glutathione peroxidase 1 (Q8MJ14; physiological direction left-to-right; by similarity)

Literature: PMID:36608588
